L-histidine degradation into L-glutamate in Brevibacillus brevis (strain 47 / JCM 6285 / NBRC 100599)

Class: Amino-acid degradation

Sub-pathway: N-formimidoyl-L-glutamate from L-histidine
Step 3 of 3: Imidazolonepropionase, gene hutI (BBR47_42290), UniProt C0ZHT2, EC 3.5.2.7
  4-imidazolone-5-propanoate + H2O = N-formimidoyl-L-glutamate [RHEA:23660]
  Cofactors: Zn(2+), Fe(3+)
  Location: Cytoplasm
  Evidence for the pathway: by sequence model
